A biochemical reaction

Equation:
[N-(6-Aminohexanoyl)]n(n) + H2O <=> [N-(6-Aminohexanoyl)]n(n-x) + [N-(6-Aminohexanoyl)]n(x)

Compounds:
  H2O (C00001, H2O)
  [N-(6-Aminohexanoyl)]n (C20988, H2O(C6H11NO)n)

This reaction is 6-aminohexanoate-oligomer endoamidohydrolase.
KEGG reaction R10976

Enzymes:
  6-aminohexanoate-oligomer endohydrolase (EC 3.5.1.117)
